[protein]-C-terminal L-amino acid-glycine (cpd43152) in ModelSEED biochemistry

Formed in:
- H2O + [protein]-C-terminal L-amino acid-glycyl-phosphatidylethanolamide <=> a 1,2-diacyl-sn-glycero-3-phosphoethanolamine + [protein]-C-terminal L-amino acid-glycine (rxn56342)
- H2O + [protein]-C-terminal L-amino acid-glycyl-phosphatidylserine <=> L-1-PHOSPHATIDYL-SERINE + [protein]-C-terminal L-amino acid-glycine (rxn56349)